MNXR171638: reaction in the MetaNetX namespace

Reaction: reduced [NADPH--hemoprotein reductase] + (+)-(R)-germacrene A + O2 = oxidized [NADPH--hemoprotein reductase] + germacra-1(10),4,11(13)-trien-12-ol + H2O
Not balanced or not checked.

The same reaction in each source database:
- Rhea 61308: (+)-(R)-germacrene A + reduced [NADPH--hemoprotein reductase] + O2 = germacra-1(10),4,11(13)-trien-12-ol + oxidized [NADPH--hemoprotein reductase] + H2O + H(+)
